Pathway: phospholipid metabolism
Organism: Bradyrhizobium diazoefficiens (strain JCM 10833 / BCRC 13528 / IAM 13628 / NBRC 14792 / USDA 110)

Class: Lipid metabolism

Member: Phosphate acyltransferase, gene plsX (bll5021), UniProt Q89K88, EC 2.3.1.274
  a fatty acyl-[ACP] + phosphate = an acyl phosphate + holo-[ACP] [RHEA:42292]
  Location: Cytoplasm
  Function: Catalyzes the reversible formation of acyl-phosphate (acyl-PO(4)) from acyl-[acyl-carrier-protein] (acyl-ACP). This enzyme utilizes acyl-ACP as fatty acyl donor, but not acyl-CoA.
  Evidence for the pathway: by sequence model
Member: Glycerol-3-phosphate acyltransferase, gene plsY (blr5101), UniProt Q89K17, EC 2.3.1.275
  an acyl phosphate + sn-glycerol 3-phosphate = a 1-acyl-sn-glycero-3-phosphate + phosphate [RHEA:34075]
  Location: Cell inner membrane; Multi-pass membrane protein
  Function: Catalyzes the transfer of an acyl group from acyl-phosphate (acyl-PO(4)) to glycerol-3-phosphate (G3P) to form lysophosphatidic acid (LPA). This enzyme utilizes acyl-phosphate as fatty acyl donor, but not acyl-CoA or acyl-ACP.
  Evidence for the pathway: by sequence model
